MNXR133297: diamine oxidase

Reaction: 4-guanidinobutanal + NH4(+) + H2O2 = agmatine + O2 + H2O
Mass and charge balanced.
Compounds:
- 4-guanidinobutanal (MNXM1895; chebi:57854), C5H12N3O, charge 1, SMILES NC(=[NH2+])NCCCC=O
- NH4(+) (MNXM729302; chebi:28938), H4N, charge 1, SMILES [H][N+]([H])([H])[H]
- H2O2 (MNXM732620; chebi:16240), H2O2, charge 0, SMILES [H]OO[H]
- agmatine (MNXM328; chebi:58145), C5H16N4, charge 2, SMILES NC(=[NH2+])NCCCC[NH3+]
- O2 (MNXM735438; chebi:15379), O2, charge 0, SMILES O=O
- H2O (WATER; mnx:WATER), H2O, charge 0, SMILES [H]O[H]
EC numbers: 1.4.3.22 (diamine oxidase)

The same reaction in each source database:
- Rhea 69144: agmatine + O2 + H2O = 4-guanidinobutanal + H2O2 + NH4(+)
- SABIO-RK 7224: H2O + O2 + Agmatine = NH3 + H2O2 + 4-Guanidinobutanal
